Relations of Homo sapiens ASMT in KEGG, through Pathway Commons
The pairs below are inferred automatically from reactions and complexes. Any citations are for those, not for the pair itself.

ASMT catalyses a step that follows the step catalysed by GNMT; HNMT; KMT5B; METTL6; TPMT.
ASMT catalyses a step that precedes the step catalysed by GNMT; HNMT; KMT5B; METTL6; TPMT.